Reaction: 2,2',3-Trihydroxybiphenyl + Oxygen <=> 2-Hydroxy-6-oxo-6-(2-hydroxyphenyl)-hexa-2,4-dienoate
KEGG reaction R05411

Equation:
2,2',3-Trihydroxybiphenyl + Oxygen <=> 2-Hydroxy-6-oxo-6-(2-hydroxyphenyl)-hexa-2,4-dienoate

Compounds:
Oxygen (C00007, O2)
2,2',3-Trihydroxybiphenyl (C03569, C12H10O3)
2-Hydroxy-6-oxo-6-(2-hydroxyphenyl)-hexa-2,4-dienoate (C07731, C12H10O5)

Substrate-product pairs:
2,2',3-Trihydroxybiphenyl / 2-Hydroxy-6-oxo-6-(2-hydroxyphenyl)-hexa-2,4-dienoate (RC01306)

Pathways:
Dioxin degradation (map00621)
Metabolic pathways (map01100)
Microbial metabolism in diverse environments (map01120)
Degradation of aromatic compounds (map01220)

Enzymes:
(EC 1.13.11.-)

Orthologs:
2,2',3-trihydroxybiphenyl dioxygenase (dbfB, K15749)

Comment:
2,2',3-trihydroxybiphenyl dioxygenase

Cross-references:
RHEA: 42467
